Ortholog: 3-methyl-L-tyrosine peroxygenase
KEGG ortholog K20208
Symbol: sfmD
EC: 1.11.2.5

Reactions catalysed
3-Methyl-L-tyrosine + Hydrogen peroxide <=> 3-Hydroxy-5-methyl-L-tyrosine + H2O (R10721)

Functional classification
KEGG Orthology (KO) > Not Included in Pathway or Brite > Unclassified: metabolism > Enzymes with EC numbers
Enzymes > 1. Oxidoreductases > 1.11  Acting on a peroxide as acceptor > 1.11.2  Peroxygenases > 1.11.2.5  3-methyl-L-tyrosine peroxygenase

References
Tang MC et al. Characterization of SfmD as a Heme peroxidase that catalyzes the regioselective hydroxylation of 3-methyltyrosine to 3-hydroxy-5-methyltyrosine in saframycin A biosynthesis. J Biol Chem 287:5112-21 (2012) doi:10.1074/jbc.M111.306316
